Candidate Homo sapiens genes, from OCR of the figure and alias matching: JAK1, JAK2, JAK3, TYK2, STAT1, STAT5A, STAT6, STAT2, STAT3, STAT4, STAT5B

Caption: The JAK/STAT pathway. A: Canonical Janus kinase (JAK)/signal transducer and activator of transcription (STAT)-signaling initiates with the association of cytokines and their corresponding transmembrane receptors; B: Cytokine binding brings JAKs in proximity to the receptor, leading to phosphorylation of both the JAKs themselves and the cytoplasmic tails of the receptors, thereby creating docking sites for STAT monomers; C: STAT tyrosine phosphorylation (p-Tyr) is the major activating event, leading to dimerization of STATs, translocation to the nucleus, DNA binding of STAT dimers and subsequent target gene induction. JAK: Janus kinase; STAT: Signal transducer and activator of transcription.
Paper: Differential regulation of JAK/STAT-signaling in patients with ulcerative colitis and Crohn’s disease. Friederike Cordes, et al. World J Gastroenterol. 2020 Jul 28;26(28):4055-4075. PMC7403801, F1
Pathway figure: JAK/STAT pathway
